KEG1 (SGD:S000001938)
Organism: Saccharomyces cerevisiae S288C
Type: Gene Ontology causal activity model

Annotated activities:
- KEG1 has no recorded molecular function [no data found: GO_REF:0000015]
- KEG1 acts in chromosome organization [mutant phenotype: PMID 18439903]
- KEG1 acts in (1->6)-beta-D-glucan biosynthetic process [mutant phenotype: PMID 17893149]
Other statements:
- KEG1 (located in endoplasmic reticulum membrane) [direct assay: PMID 17893149]
- KEG1 (located in endoplasmic reticulum) [high throughput direct assay: PMID 26928762]